One subsystem of iLJ478, a genome-scale metabolic model of Thermotoga maritima MSB8: 4 reactions.

Boundary reactions, cytosol, leaves the system: Di-myo-inositol 1,1' phosphate; Pyridoxal 5'-phosphate; Spermine; Thiamine diphosphate.

Subsystem: Intracellular demand